MNXR185132: reaction in the MetaNetX namespace

Reaction: 1-(2-aminophenyl)decane-1,3-dione (MNXM1368563) + CO2 (MNXM13) + an [L-cysteine desulfurase] (MNXM6308) = (2-aminobenzoyl)acetate (MNXM162517) + S-octanoyl-L-cysteine residue (MNXM163744) + H(+) (MNXM1)
Mass and charge balanced.
Compounds:
- 1-(2-aminophenyl)decane-1,3-dione (MNXM1368563; seedM:cpd34832), C16H23NO2, charge 0, SMILES CCCCCCCC(O)=CC(=O)C1=CC=CC=C1N
- CO2 (MNXM13; chebi:16526), CO2, charge 0, SMILES O=C=O
- an [L-cysteine desulfurase] (MNXM6308; metacycM:L-Cysteine-Desulfurases), C3H5NOS*2, charge 0, SMILES [*]N[C@@H](CS)C([*])=O
- (2-aminobenzoyl)acetate (MNXM162517; chebi:131446), C9H8NO3, charge -1, SMILES NC1=C(C(=O)CC(=O)[O-])C=CC=C1
- S-octanoyl-L-cysteine residue (MNXM163744; chebi:133029), C11H19NO2S*2, charge 0, SMILES [*]N[C@@H](CSC(=O)CCCCCCC)C([*])=O
- H(+) (MNXM1; mnx:PROTON), H, charge 1, SMILES [H+]

The same reaction in each source database:
- ModelSEED rxn43406: H+ + (2-aminobenzoyl)acetate + Octanoylated-PqsC = CO2 + L-Cysteine-Desulfurases + 1-(2-aminophenyl)decane-1,3-dione
